Organism: Homo sapiens
Source: UniProt family, family

Members (4):
1. HCN1, HCN2, HCN3, HCN4

Category: Potassium channel HCN